3-hexadecanoyl-sn-glycerol + 1,2-di-(9Z-octadecenoyl)-sn-glycero-3-phosphocholine = 1-(9Z)-octadecenoyl-3-hexadecanoyl-sn-glycerol + 2-(9Z-octadecenoyl)-sn-glycero-3-phosphocholine
Rhea reaction RHEA:77731

Left side:
- 3-hexadecanoyl-sn-glycerol [3-palmitoyl-sn-glycerol]: CHEBI:64757; formula C19H38O4, charge 0; SMILES CCCCCCCCCCCCCCCC(=O)OC[C@H](O)CO
- 1,2-di-(9Z-octadecenoyl)-sn-glycero-3-phosphocholine [1,2-dioleoyl-sn-glycero-3-phosphocholine]: CHEBI:74669; formula C44H84NO8P, charge 0; SMILES CCCCCCCC/C=C\CCCCCCCC(=O)OC[C@H](COP(=O)([O-])OCC[N+](C)(C)C)OC(=O)CCCCCCC/C=C\CCCCCCCC
Right side:
- 1-(9Z)-octadecenoyl-3-hexadecanoyl-sn-glycerol [1-oleoyl-3-palmitoyl-sn-glycerol]: CHEBI:75867; formula C37H70O5, charge 0; SMILES CCCCCCCC/C=C\CCCCCCCC(=O)OC[C@@H](O)COC(=O)CCCCCCCCCCCCCCC
- 2-(9Z-octadecenoyl)-sn-glycero-3-phosphocholine [2-oleoyl-sn-glycero-3-phosphocholine]: CHEBI:76071; formula C26H52NO7P, charge 0; SMILES CCCCCCCC/C=C\CCCCCCCC(=O)O[C@H](CO)COP(=O)([O-])OCC[N+](C)(C)C
Reaction SMILES (left to right): CCCCCCCCCCCCCCCC(=O)OC[C@H](O)CO.CCCCCCCC/C=C\CCCCCCCC(=O)OC[C@H](COP(=O)([O-])OCC[N+](C)(C)C)OC(=O)CCCCCCC/C=C\CCCCCCCC>>CCCCCCCC/C=C\CCCCCCCC(=O)OC[C@@H](O)COC(=O)CCCCCCCCCCCCCCC.CCCCCCCC/C=C\CCCCCCCC(=O)O[C@H](CO)COP(=O)([O-])OCC[N+](C)(C)C
Status: approved, chemically balanced.
Specific form of: a 3-acyl-sn-glycerol + a 1,2-diacyl-sn-glycero-3-phosphocholine = a 1,3-diacyl-sn-glycerol + a 2-acyl-sn-glycero-3-phosphocholine (RHEA:78035)

Literature: PMID:17626977
